PALLD
Type: protein
Organism: Homo sapiens
Identifier: Q8WX93
Protein name: Palladin

Curated causal relations that act on it:
AKT (protein family: AKT1, AKT2, AKT3) acts, with unknown effect, on PALLD by phosphorylation at Ser1118 (VRRPRSRsRDSGDEN).
  Evidence (PMID 20471940; Homo sapiens): Akt1, but not akt2, phosphorylates palladin at ser507 in a domain that is critical for f-actin bundling.

AKT1 (RAC-alpha serine/threonine-protein kinase) acts, with unknown effect, on PALLD by phosphorylation at Ser1118 (VRRPRSRsRDSGDEN).
  Evidence (PMID 20471940; Homo sapiens): Akt1, but not akt2, phosphorylates palladin at ser507 in a domain that is critical for f-actin bundling.